Possible Homo sapiens genes, matched automatically to the figure's text: TMPRSS2, ACE2, ACE

Caption: Mechanisms of SARS-CoV-2 Interaction with the Renin-Angiotensin System (RAS) and Its Downstream Effects. (A) SARS-CoV-2 binds to the ACE2 receptor on the host cell surface, leading to receptor internalization and downregulation of ACE2 expression. (B) The RAS pathway involves the conversion of angiotensinogen to Angiotensin I (Ang I) by renin, and then to Angiotensin II (Ang II) by ACE1. Ang II can bind to AT1R, promoting vasoconstriction and inflammation via the NF-κB pathway. Alternatively, Ang II can be converted by ACE2 into Ang 1–7, which acts through the MAS receptor to promote vasodilation and anti-inflammatory effects through the PI3K/AKT/NOS signaling pathway. ACE2 also converts Ang I to Ang 1-9, which can be further processed by ACE1
Paper: Infection to hypertension: a review of post-COVID-19 new-onset hypertension prevalence and potential underlying mechanisms. Azin Teymourzadeh, et al. Front Cardiovasc Med. 2025;12(NA). PMC12399678, F1
Pathway figure: SARS-CoV-2 Interaction with the Renin-Angiotensin System (RAS) and Its Downstream Effects
